Aminoacylase 1 deficiency
KEGG disease H01146
Category: Inherited metabolic disorder

Aminoacylase 1 deficiency is an autosomal recessive disease characterized by accumulation of N-acetyl amino acids in the urine. In affected individuals neurological findings such as febrile seizures, delay of psychomotor development and moderate mental retardation have been reported.

## Genes
ACY1 (aminoacylase 1)

## Pathways
Arginine biosynthesis (hsa00220)
2-Oxocarboxylic acid metabolism (hsa01210)

## Classification
Human diseases in ICD-11 classification > 05 Endocrine, nutritional or metabolic diseases > Metabolic disorders > Inborn errors of metabolism > 5C50  Inborn errors of amino acid or other organic acid metabolism

## Comment
Aminoacylase 2, also known as aspartoacylase (ASPA) hydrolyzes specifically N-acetyl-L-aspartate. ASPA deficiency causes spongy degeneration of the brain known as Canavan disease [DS:H00074]

## Cross-references
ICD-11: 5C50.E1
MeSH: C538246
OMIM: 609924

## References
Sommer A et al. The molecular basis of aminoacylase 1 deficiency. Biochim Biophys Acta 1812:685-90 (2011) doi:10.1016/j.bbadis.2011.03.005
Sass JO et al. Mutations in ACY1, the gene encoding aminoacylase 1, cause a novel inborn error of metabolism. Am J Hum Genet 78:401-9 (2006) doi:10.1086/500563
